Viral envelope protein
Organism: Homo sapiens
Source: UniProt keyword, keyword

Members (21):
1. 113, ERV3-1, ERVFC1, ERVFC1-1, ERVFRD-1, ERVK-18, ERVK-19, ERVK-21, ERVK-24, ERVK-25, ERVK-5, ERVK-6, ERVK-7, ERVK-8, ERVK-9, ERVK11-1, ERVK13-1, ERVW-1, HERVK, Q9N2J8, Q9N2K0